Pathway: myo-inositol degradation into acetyl-CoA
Organism: Bacillus cereus (strain Q1)

Class: Polyol metabolism

Sub-pathway: acetyl-CoA from myo-inositol
Step 7 of 7: Malonate-semialdehyde dehydrogenase, gene iolA (BCQ_2281), UniProt B9IZZ7, EC 1.2.1.27
  3-oxopropanoate + NAD(+) + CoA + H2O => hydrogencarbonate + acetyl-CoA + NADH + H(+) [RHEA:76615]
  2-methyl-3-oxopropanoate + NAD(+) + CoA + H2O => propanoyl-CoA + hydrogencarbonate + NADH + H(+) [RHEA:20804]
  Evidence for the pathway: by sequence model
